EC 3.4.24.19: procollagen C-endopeptidase (BRENDA) (part 1 of 3)
Reaction: cleavage of the C-terminal propeptide at Ala-/-Asp in type I and II procollagens and at Arg-/-Asp in type III
Class: Hydrolases > Acting on peptide bonds (peptidases) > Metalloendopeptidases
Synonyms: BMP-1, BMP1, bone morphogenetic protein 1, bone morphogenetic protein 1/tolloid, bone morphogenetic protein-1, bone morphogenic protein 1, Carboxy-terminal endopeptidase, carboxy-terminal procollagen peptidase, Carboxyl procollagen peptidase, carboxyl-procollagen peptidase, Carboxyprocollagen peptidase, mammalian tolloid, Mammalian tolloid protein, More, mTId, MtlD, PCP, PCP-1, PCP-2, Peptidase, procollagen C-terminal, procollagen C-peptidase, Procollagen C-proteinase, Procollagen C-terminal proteinase, Procollagen carboxy-terminal proteinase, Procollagen carboxypeptidase, Procollagen peptidase, Proteinase, procollagen C-terminal, suBMP-1, TId, Tld, tolloid, Type I procollagen C-proteinase, XBMP1-A, XBMP1-B

Protein:
- Gallus gallus, Mus musculus, Homo sapiens, Rattus norvegicus, Strongylocentrotus purpuratus, Xenopus laevis, Oryctolagus cuniculus, Ovis aries [Hojima 1985, Kessler 1989, Kadler 1995, Morris 1979, Davidson 1979, Njieha 1982, Hojima 1994, Kessler 1986, Adar 1986, Hintze 2006, Kessler 2004, Moali 2005, Wermter 2007, Ge 2006, Reid 2006, Bailey 2008, Kobayashi 2009, Mesilaty-Gross 2009, Kronenberg 2009, Bekhouche 2010, Zhu 2009, Lesiak 2009, Canty-Laird 2012, Canty-Laird 2010, Vadon-Le Goff 2011]
- further papers [Turtle 2012]
- recombinant bone morphogenetic protein-1 produced by a baculovirus system; Mus musculus [Kessler 1971]
- recombinantly expressed in CHO cells; Homo sapiens [Fish 2007]
- separate amino and carboxyl procollagen peptidases; Gallus gallus [Leung 1979]
- BMP1 (P13497); Homo sapiens [Lesiak 2008, Moschcovich 2016]
- BMP1 (P13497) (human); Homo sapiens [Garrigue-Antar 2001, Hartigan 2003]
- Bmp1 (P98063); Mus musculus [Chaudhuri 2018, Pollard 2015]
- bmp1 (P98070); Xenopus laevis [Chaudhuri 2018]
- tld (P25723); Drosophila melanogaster [Chaudhuri 2018]

Natural substrates and products:
- the enzyme cleaves both pro-collagen and non-collagen substrates involved in forming functional collagen fibrils. Enzyme cleavage sequences in enzyme substrates types I, II, and III collagen indicate a substrate preference for P3 Met or Tyr, for P2 Arg or Tyr, for P1 Ala or Gly, for P1' Asp, for P2' Asp, Glu, or Gln; and for P3' Ala or Pro; Homo sapiens [Turtle 2012]
- pro-apoA-I + H2O -> apoA-I + apoA-I propeptide; Mus musculus [Pollard 2015]
- pro-apoAI + H2O -> mature apoAI + ?; Homo sapiens [Zhu 2009]
- pro-collagen type I + H2O -> ?; Homo sapiens [Turtle 2012]
- pro-collagen type II + H2O -> ?; Homo sapiens [Turtle 2012]
- pro-collagen type III + H2O -> ?; Homo sapiens [Turtle 2012]
- Procollagen + H2O -> ?; Homo sapiens [Zhu 2009]
- procollagen + H2O -> collagen + collagen propeptide; Mus musculus [Pollard 2015]
- procollagen C-propeptide + H2O -> ? (cleaves the C-propeptides of type I procollagen during the synthesis of extracellular matrix collagen fibrils); Homo sapiens [Garrigue-Antar 2001, Hartigan 2003]
- procollagen I + H2O -> pCcollagen + oligopeptide; Gallus gallus, Mus musculus, Rattus norvegicus [Canty-Laird 2012]
- Procollagen type I + H2O -> ? (enzyme is involved in the processing of type I procollagen); Gallus gallus [Hojima 1985]
- procollagen type I + H2O -> collagen type I + collagen type I propeptide; Homo sapiens [Moschcovich 2016]

Substrates and products:
- enzyme correctly cleaves both the native and the denatured material obtained from partly renatured underhydroxylated procollagen by sedimentation; Gallus gallus [Morris 1979]
- in a reaction with modified procollagen the enzyme preferentially cleaves the C-propeptides from the pro-alpha chains in the order pro-alpha1, pro-alpha1 and then pro-alpha2; Gallus gallus [Morris 1979, Njieha 1982]
- substrate specificity, overview, peptides PYYGD and PYYGAEPM are no sbstrates for the enzyme; Homo sapiens [Turtle 2012]
- the protease domain cleaves other matrix proteins such as fibronectin, collagen I and collagen IV, which are left intact by the full-length enzyme; Homo sapiens [Wermter 2007]
- 4-(4'-(dimethylaminophenylazo)-benzoyl)-Arg-Tyr-Tyr-Arg-Ala-Asp-Asp-Ala-Asn-Val-Glu-(EDANS)-NH2 + H2O -> ?; Homo sapiens [Fish 2007, Bailey 2008]
- bovine lysyl oxidase-like precursor protein + H2O -> ? (cleaved at a Gly-Asp and Ser-Asp bond); Homo sapiens [Kessler 2004]
- chordin + H2O -> ?; Homo sapiens [Kessler 2004]
- Collagen type I + H2O -> ? (affinity of C-terminal CUB/EGF PCP constructs for collagen type I is weaker than that for procollagen type I); Homo sapiens [Hintze 2006]
- FAPYYGDEPMDF + H2O -> FAPYYG + DEPMDF (low enzyme activity); Homo sapiens [Turtle 2012]
- FYRADQPR + H2O -> FYRA + DQPR; Homo sapiens [Turtle 2012]
- lamin 5 + H2O -> ? (gamma2 chain cleaved at a Gly-Asp bond, also cleavage of alpha3 chain); Homo sapiens [Kessler 2004]
- Mca-YVADAPK(Dnp)-OH + H2O -> ?; Homo sapiens [Bekhouche 2010]
- mini-procollagen III + H2O -> ?; Homo sapiens [Kronenberg 2009, Bekhouche 2010]
- pC-collagen + H2O -> ?; Homo sapiens [Kessler 2004]
- pro-lysyl oxidase + H2O -> ? (cleaved at site Met-Val-Gyl-Asp-Asp-Pro); Homo sapiens [Kessler 2004]
- probiglycan + H2O -> ?; Homo sapiens [Kessler 2004]
- procollagen 1 + H2O -> ?; Homo sapiens [Fish 2007, Bailey 2008]
- Procollagen type I + H2O -> ?; Homo sapiens [Ge 2006]
- Procollagen type I + H2O -> ? (constructs containing EGF domains bind more strongly than those consisting of CUB domains only); Homo sapiens [Hintze 2006]
- procollagen type I + H2O -> collagen type I + collagen type I propeptide (usage of chicken embryo fibroblasts tendon procollagen type I labeled biosynthetically with H3-tryptophan); Homo sapiens [Moschcovich 2016]
- Procollagen type I + H2O -> Type I pNcollagen + C-propeptides; Mus musculus, Gallus gallus, Homo sapiens [Kessler 1989, Kessler 1971, Leung 1979, Morris 1979, Njieha 1982, Hojima 1994, Adar 1986, Kessler 2004, Moali 2005, Lesiak 2009]
- Procollagen type I + H2O -> Type I pNcollagen + C-propeptides (cleavage occurs at the physiological site, i.e. at the specific Ala-Asp bond in the pro-alpha1(I) and pro-alpha2(I) chains, and at the specific Gly-Asp bond in the pro-alpha1(III); product: pNcollagen is an intermediate in the processing of procollagen to collagen containing the amino propeptides but not the carboxyl propeptides); Mus musculus [Kessler 1986]
- Procollagen type I + H2O -> Type I pNcollagen + C-propeptides (limited proteolysis of COOH-terminal extension peptides); Gallus gallus [Davidson 1979]
- Procollagen type I + H2O -> Type I pNcollagen + C-propeptides (product: pNcollagen is an intermediate in the processing of procollagen to collagen containing the amino propeptides but not the carboxyl propeptides); Gallus gallus, Mus musculus [Kadler 1995]
- Procollagen type I + H2O -> Type I pNcollagen + C-propeptides (specifically cleaves an Ala-Asp bond in both the pro-alpha1(I) and pro-alpha2(I) chains); Gallus gallus [Hojima 1985]
- Procollagen type I + H2O -> Type I pNcollagen + C-propeptides (specifically cleaves carboxyl-terminal propeptides of a homotrimer of pro-alpha1(I) chains and type II and III procollagens, but it does not cleave type IV procollagen); Gallus gallus [Hojima 1985]
- procollagen type II + H2O -> ?; Homo sapiens [Kessler 2004]
- Procollagen type II + H2O -> Type II pNcollagen + C-propeptides; Mus musculus, Gallus gallus [Kessler 1971, Njieha 1982]
- Procollagen type II + H2O -> Type II pNcollagen + C-propeptides (cleavage of C-terminal extension propeptide); Gallus gallus [Hojima 1994]
- Procollagen type II + H2O -> Type II pNcollagen + C-propeptides (product: pNcollagen is an intermediate in the processing of procollagen to collagen containing the amino propeptides but not the carboxyl propeptides); Gallus gallus, Mus musculus [Kadler 1995, Kessler 1986]
- procollagen type III + H2O -> ?; Homo sapiens [Kessler 2004, Moali 2005]
- Procollagen type III + H2O -> Type III pNcollagen + C-propeptides; Mus musculus, Gallus gallus, Homo sapiens [Kessler 1971, Njieha 1982, Vadon-Le Goff 2011]
- Procollagen type III + H2O -> Type III pNcollagen + C-propeptides (cleavage of C-terminal extension propeptide); Gallus gallus [Hojima 1994]
- Procollagen type III + H2O -> Type III pNcollagen + C-propeptides (product: pNcollagen is an intermediate in the processing of procollagen to collagen containing the amino propeptides but not the carboxyl propeptides); Gallus gallus, Mus musculus [Kadler 1995, Kessler 1986]
- procollagen type VII + H2O -> ? (cleaved at an Ala-Asp bond); Homo sapiens [Kessler 2004]
- PYYGDE + H2O -> PYYG + DE; Homo sapiens [Turtle 2012]
- PYYGDEP + H2O -> PYYG + DEP; Homo sapiens [Turtle 2012]
- PYYGDEPM + H2O -> PYYG + DEPM (high enzyme activity); Homo sapiens [Turtle 2012]
- thrombospondin-1 + H2O -> ? (thrombospondin-1 is differently cleaved by both BMP1 and its catalytic domain); Homo sapiens [Wermter 2007]
- truncated procollagen VII + H2O -> ? (the protease domain alone cleaves truncated procollagen VII within the short telopeptide region into fragments of similar size as the full-length enzyme does. The C-terminal domains of BMP1 are important for substrate recognition and for controlling and restricting its proteolytic activity via exosite binding); Homo sapiens [Wermter 2007]
- Type I/III/III pCcollagen + H2O -> Type I/II/III collagen + C-propeptides (pCcollagen is an intermediate in the processing of procollagen to collagen containing the carboxyl propeptides but not the amino propeptides); Gallus gallus, Mus musculus [Kadler 1995]
- YYGDEPM + H2O -> YYG + DEPM; Homo sapiens [Turtle 2012]
- YYRADDAN + H2O -> YYRA + DDAN (low enzyme activity); Homo sapiens [Turtle 2012]

Metals and ions:
- Ca2+ (dependent on, 5-10 mM required for optimal activity); Gallus gallus [Hojima 1985]
- Ca2+ (required for activity); Homo sapiens [Kessler 2004]
- Zn2+ (a zinc metalloendopeptidase); Homo sapiens [Turtle 2012]
- Zn2+ (zinc metalloproteinase); Homo sapiens, Mus musculus, Xenopus laevis, Drosophila melanogaster [Garrigue-Antar 2001, Chaudhuri 2018]

Activators (+):
- both PCPE1 and PCPE2 are located in the extracellular matrix, where they facilitate bone morphogenetic protein 1 (BMP1) cleavage of C-terminal procollagen propeptides. PCPE2 and PCPE1 have different tissue distributions and heparin-binding affinities, suggesting a functional divergence. PCPE2 is heavily expressed in heart tissue in contrast to PCPE1. Both PCPE1 and PCPE2 have two CUB (Complement C1r/C1s, Uegf, Bmp1) domains separated by a short linker region, with each domain consisting of about 110 residues containing a beta-sandwich fold that mediates a variety of protein-protein interactions. Phenotype of PCPE2-/- mice, overview; Mus musculus [Pollard 2015]
- Enhancer glycoprotein (bound to the carboxyl propeptide of type I procollagen); Mus musculus [Kessler 1989]
- Enhancer glycoprotein (characterization); Mus musculus [Adar 1986]
- Enhancer glycoprotein (enhancer may play a regulatory role in procollagen processing); Mus musculus [Adar 1986]
- Enhancer glycoprotein (enhances activity of C-proteinase); Mus musculus [Kessler 1989, Kessler 1971]
- Enhancer glycoprotein (stimulates activity); Homo sapiens [Kessler 2004]
- Frizzled-related protein (secreted Frizzled-related protein sFRP2 serves as a direct enhancer of procollagen C proteinase activity of tolloid-like metalloproteinases. The level of fibrosis, in which procollagen processing by tolloid-like proteinases has a rate-limiting role, is markedly reduced in Sfrp2-null mice subjected to myocardial infarction. This reduced level of fibrosis is accompanied by significantly improved cardiac function); Mus musculus [Kobayashi 2009]
- heparin (stimulation of BMP-1 activity by procollagen C-proteinase enhancer-1 is further increased by the presence of 0.05 mg/ml heparin); Homo sapiens [Bekhouche 2010]
- heparin sulfate (in the presence of both procollagen C-proteinase enhancer-1 and heparin or heparan sulfate, the activity of BMP-1 is further stimulated); Homo sapiens [Bekhouche 2010]
- PCPE-1 (enhances degredation of procollagen type I 5 fold, enhances C-terminal processing of procollagen type III when this substrate is in its native, disulfide-bonded conformation, has no effect on the in vitro BMP-1 processing of procollagen VII, procollagen V N-propeptide, laminin 5 gamma2 chain, osteoglycin, prolysyl oxidase or chordin); Homo sapiens [Moali 2005]
- procollagen C-endopeptidase enhancer protein 1 (PCPE1, a glycoprotein located in the extracellular matrix, enhances the cleavage of C-terminal procollagen by bone morphogenetic protein 1 (BMP1)); Mus musculus [Pollard 2015]
- procollagen C-endopeptidase enhancer protein 2 (PCPE2, a 52-kDa glycoprotein located in the extracellular matrix, enhances the cleavage of C-terminal procollagen by bone morphogenetic protein 1 (BMP1). PCPE2 is not essential for in vivo pro-apoA-I processing. PCPE2 confers atheroprotection to apoA-I by enhancing BMP1-mediated catalytic cleavage, converting pro-apoA-I to mature apoA-I, and stimulating ABCA1-mediated cholesterol flux, but pro-apoA-I processing is not altered in the case of PCPE2 deficiency); Mus musculus [Pollard 2015]
- procollagen C-proteinase enhancer 1 (PCPE-1, CUB (Complement C1r/C1s, Uegf, BMP-1) and netrin-like (NTR) domains fragments of PCPE-1 are generated by limited proteolysis with trypsin and isolated by heparin affinity chromatography); Homo sapiens [Moschcovich 2016]
- procollagen C-proteinase enhancer 1 (enhances full length BMP1 and not truncated versions missing the most COOH-terminal EGF and CUB domains); Homo sapiens [Ge 2006]
- procollagen C-proteinase enhancer 1 (procollagen C-proteinase enhancer 1 specifically stimulates the PCP activity of bone morphogenic protein 1); Homo sapiens [Mesilaty-Gross 2009]
- procollagen C-proteinase enhancer 1 (specifically activates bone morphogenetic protein-1, the CUB domains CUB1 and CUB2 of procollagen C-proteinase enhancer 1 are capable of enhancing BMP-1 activity and binding to a mini-procollagen substrate with nanomolar affinity); Homo sapiens [Kronenberg 2009]
- procollagen C-proteinase enhancer 2 (specifically activates bone morphogenetic protein-1, the CUB domains CUB1 and CUB2 of procollagen C-proteinase enhancer 1 are capable of enhancing BMP-1 activity and binding to a mini-procollagen substrate with nanomolar affinity); Homo sapiens [Kronenberg 2009]
- procollagen C-proteinase enhancer-1; Homo sapiens [Bekhouche 2010]
- procollagen C-proteinase enhancer-1 (PCPE-1 is an extracellular glycoprotein that increases activity of BMP-1. PCPE-1 enhances proteolysis by binding solely to the procollagen C-propeptides); Homo sapiens [Vadon-Le Goff 2011]
- procollagen C-proteinase enhancer-2 (procollagen C-proteinase enhancer-2 (PCPE2) interacts with BMP-1 and pro-apoAI to form a ternary pro-apoAI/BMP-1/PCPE2 complex, PCPE2 enhances the BMP-1 cleavage and maturation of pro-apoAI); Homo sapiens [Zhu 2009]
- TGFbeta (increases the expression of BMP-1 and Tld in human dermal fibroblasts); Homo sapiens [Kessler 2004]

Inhibitors (-):
- design from substrate leads and synthesis of procollagen C-proteinase inhibitors, overview. The compounds are optimized for potency and selectivity, with N-substituted aryl sulfonamide hydroxamates having the best combination of these properties; Homo sapiens [Turtle 2012]
- not: cysteine proteinases; not: inhibitors of serine; Gallus gallus [Hojima 1985, Leung 1979, Njieha 1982]
- not: inhibitors of serine; Mus musculus [Kessler 1986]
- procollagen C-proteinase enhancer-1 is not an inhibitor of BMP-1; Homo sapiens [Bekhouche 2010]
- the cyclic form AS1.11c (Gln-Lys-Arg-Thr-Val-Ile-Cys-Asp-Pro-Ile-Val-Cys-Pro-Pro-Leu-Asn) does not inhibit procollagen C-endopeptidase activity on procollagen type I; Homo sapiens [Lesiak 2009]
- (3R)-3-(3-[[acetyl(methyl)amino]methyl]-1,2,4-oxadiazol-5-yl)-6-cyclohexyl-N-hydroxyhexanamide; Homo sapiens [Fish 2007]
- (3R)-3-[3-(6-aminopyridin-3-yl)-1,2,4-oxadiazol-5-yl]-6-cyclohexyl-N-hydroxyhexanamide; Homo sapiens [Fish 2007]
- (3R)-3-[3-([[(aminooxy)sulfinyl]amino]methyl)-1,2,4-oxadiazol-5-yl]-6-cyclohexyl-N-hydroxyhexanamide; Homo sapiens [Fish 2007]
- (3R)-3-[3-(aminomethyl)-1,2,4-oxadiazol-5-yl]-6-cyclohexyl-N-hydroxyhexanamide; Homo sapiens [Fish 2007]
- (3R)-3-[3-[(acetylamino)methyl]-1,2,4-oxadiazol-5-yl]-6-cyclohexyl-N-hydroxyhexanamide; Homo sapiens [Fish 2007]
- (3R)-3-[3-[(carbamoylamino)methyl]-1,2,4-oxadiazol-5-yl]-6-cyclohexyl-N-hydroxyhexanamide; Homo sapiens [Fish 2007]
- (3R)-3-[3-[(cyclobutylamino)methyl]-1,2,4-oxadiazol-5-yl]-6-cyclohexyl-N-hydroxyhexanamide; Homo sapiens [Fish 2007]
- (3R)-3-[3-[(tert-butylamino)methyl]-1,2,4-oxadiazol-5-yl]-6-cyclohexyl-N-hydroxyhexanamide; Homo sapiens [Fish 2007]
- (3R)-6-cyclohexyl-3-(3-[[(cyclopropylsulfonyl)amino]methyl]-1,2,4-oxadiazol-5-yl)-N-hydroxyhexanamide; Homo sapiens [Fish 2007]
- (3R)-6-cyclohexyl-3-[3-(2,4-dioxo-1,2,3,4-tetrahydropyrimidin-5-yl)-1,2,4-oxadiazol-5-yl]-N-hydroxyhexanamide; Homo sapiens [Fish 2007]
- (3R)-6-cyclohexyl-3-[3-(2-furyl)-1,2,4-oxadiazol-5-yl]-N-hydroxyhexanamide; Homo sapiens [Fish 2007]
- (3R)-6-cyclohexyl-3-[3-[(cyclopropylamino)methyl]-1,2,4-oxadiazol-5-yl]-N-hydroxyhexanamide; Homo sapiens [Fish 2007]
- (3R)-6-cyclohexyl-3-[3-[(dimethylamino)methyl]-1,2,4-oxadiazol-5-yl]-N-hydroxyhexanamide; Homo sapiens [Fish 2007]
- (3R)-6-cyclohexyl-3-[3-[(ethylamino)methyl]-1,2,4-oxadiazol-5-yl]-N-hydroxyhexanamide; Homo sapiens [Fish 2007]
- (3R)-6-cyclohexyl-3-[3-[6-(dimethylamino)pyridin-3-yl]-1,2,4-oxadiazol-5-yl]-N-hydroxyhexanamide; Homo sapiens [Fish 2007]
- (3R)-6-cyclohexyl-N-hydroxy-3-(3-[2-[(methylsulfinyl)amino]ethyl]-1,2,4-oxadiazol-5-yl)hexanamide; Homo sapiens [Fish 2007]
- (3R)-6-cyclohexyl-N-hydroxy-3-(3-[[(1-methylethyl)amino]methyl]-1,2,4-oxadiazol-5-yl)hexanamide; Homo sapiens [Fish 2007]
- (3R)-6-cyclohexyl-N-hydroxy-3-(3-[[(2-hydroxy-1,1-dimethylethyl)amino]methyl]-1,2,4-oxadiazol-5-yl)hexanamide; Homo sapiens [Fish 2007]
- (3R)-6-cyclohexyl-N-hydroxy-3-(3-phenyl-1,2,4-oxadiazol-5-yl)hexanamide; Homo sapiens [Fish 2007]
- (3R)-6-cyclohexyl-N-hydroxy-3-(3-pyrazin-2-yl-1,2,4-oxadiazol-5-yl)hexanamide; Homo sapiens [Fish 2007]
- (3R)-6-cyclohexyl-N-hydroxy-3-(3-pyridin-2-yl-1,2,4-oxadiazol-5-yl)hexanamide; Homo sapiens [Fish 2007]
- (3R)-6-cyclohexyl-N-hydroxy-3-(3-pyridin-3-yl-1,2,4-oxadiazol-5-yl)hexanamide; Homo sapiens [Fish 2007]
- (3R)-6-cyclohexyl-N-hydroxy-3-(3-pyridin-4-yl-1,2,4-oxadiazol-5-yl)hexanamide; Homo sapiens [Fish 2007]
- (3R)-6-cyclohexyl-N-hydroxy-3-(3-pyrimidin-2-yl-1,2,4-oxadiazol-5-yl)hexanamide; Homo sapiens [Fish 2007]
- (3R)-6-cyclohexyl-N-hydroxy-3-(3-pyrimidin-5-yl-1,2,4-oxadiazol-5-yl)hexanamide; Homo sapiens [Fish 2007]
- (3R)-6-cyclohexyl-N-hydroxy-3-[3-(1-methyl-1H-imidazol-2-yl)-1,2,4-oxadiazol-5-yl]hexanamide; Homo sapiens [Fish 2007]
- (3R)-6-cyclohexyl-N-hydroxy-3-[3-(1H-pyrazol-4-yl)-1,2,4-oxadiazol-5-yl]hexanamide; Homo sapiens [Fish 2007]
- (3R)-6-cyclohexyl-N-hydroxy-3-[3-(4H-pyrazol-3-yl)-1,2,4-oxadiazol-5-yl]hexanamide; Homo sapiens [Fish 2007]
- (3R)-6-cyclohexyl-N-hydroxy-3-[3-(6-methylpyridazin-3-yl)-1,2,4-oxadiazol-5-yl]hexanamide; Homo sapiens [Fish 2007]
- (3R)-6-cyclohexyl-N-hydroxy-3-[3-(morpholin-4-ylmethyl)-1,2,4-oxadiazol-5-yl]hexanamide; Homo sapiens [Fish 2007]
- (3R)-6-cyclohexyl-N-hydroxy-3-[3-(pyridin-2-ylmethyl)-1,2,4-oxadiazol-5-yl]hexanamide; Homo sapiens [Fish 2007]
- (3R)-6-cyclohexyl-N-hydroxy-3-[3-(pyridin-3-ylmethyl)-1,2,4-oxadiazol-5-yl]hexanamide; Homo sapiens [Fish 2007]
- (3R)-6-cyclohexyl-N-hydroxy-3-[3-(pyridin-4-ylmethyl)-1,2,4-oxadiazol-5-yl]hexanamide; Homo sapiens [Fish 2007]
- (3R)-6-cyclohexyl-N-hydroxy-3-[3-(pyrrolidin-1-ylmethyl)-1,2,4-oxadiazol-5-yl]hexanamide; Homo sapiens [Fish 2007]
- (3R)-6-cyclohexyl-N-hydroxy-3-[3-[(4-hydroxypiperidin-1-yl)methyl]-1,2,4-oxadiazol-5-yl]hexanamide; Homo sapiens [Fish 2007]
- (3R)-6-cyclohexyl-N-hydroxy-3-[3-[(methylamino)methyl]-1,2,4-oxadiazol-5-yl]hexanamide; Homo sapiens [Fish 2007]
- (3R)-6-cyclohexyl-N-hydroxy-3-[3-[6-(4-methylpiperazin-1-yl)pyridin-3-yl]-1,2,4-oxadiazol-5-yl]hexanamide; Homo sapiens [Fish 2007]
- (3R)-6-cyclohexyl-N-hydroxy-3-[3-[6-(methylamino)pyridin-3-yl]-1,2,4-oxadiazol-5-yl]hexanamide; Homo sapiens [Fish 2007]
- (NH4)2SO4; Gallus gallus [Hojima 1985]
- 1,10-phenanthroline; Gallus gallus, Mus musculus, Homo sapiens [Hojima 1985, Kessler 1971, Leung 1979, Njieha 1982, Kessler 2004]
- 1,4-dithio-L-threitol; Gallus gallus [Hojima 1985]
- 1-acetyl-L-prolyl-L-tyrosyl-L-tyrosyl-N-hydroxyglycinamide; Homo sapiens [Turtle 2012]
- 1H-pyrazol-4-yl [(5-[(1R)-4-cyclohexyl-1-[2-(hydroxyamino)-2-oxoethyl]butyl]-1,2,4-oxadiazol-3-yl)methyl]amidosulfite; Homo sapiens [Fish 2007]
- 2,2'-dipyridyl; Gallus gallus [Hojima 1985, Njieha 1982]
- 2-(5-[(1R)-4-cyclohexyl-1-[2-(hydroxyamino)-2-oxoethyl]butyl]-1,2,4-oxadiazol-3-yl)-N,N-dimethylpyridine-4-carboxamide; Homo sapiens [Fish 2007]
- 2-(5-[(1R)-4-cyclohexyl-1-[2-(hydroxyamino)-2-oxoethyl]butyl]-1,2,4-oxadiazol-3-yl)-N-methylpyridine-4-carboxamide; Homo sapiens [Fish 2007]
- 2-(5-[(1R)-4-cyclohexyl-1-[2-(hydroxyamino)-2-oxoethyl]butyl]-1,2,4-oxadiazol-3-yl)pyridine-4-carboxamide; Homo sapiens [Fish 2007]
- 2-(5-[(1R)-4-cyclohexyl-1-[2-(hydroxyamino)-2-oxoethyl]butyl]-1,2,4-oxadiazol-3-yl)pyridine-4-carboxylic acid; Homo sapiens [Fish 2007]
- 2-(N-((3s,5s,7s)-adamantan-1-yl)-4-methoxyphenylsulfonamido)-N-hydroxyacetamide (9-21% inhibition at 0.010 mM); Homo sapiens [Turtle 2012]
- 2-[(3R)-6-cyclohexyl-1-(hydroxyamino)-1-oxohexan-3-yl]-5-methyl-1,3-oxazole-4-carboxamide; Homo sapiens [Bailey 2008]
- 2-[(3R)-6-cyclohexyl-1-(hydroxyamino)-1-oxohexan-3-yl]-N,N-dimethyl-5-methyl-1,3-oxazole-4-carboxamide; Homo sapiens [Bailey 2008]
- 2-[[3-(hydroxyamino)-3-oxopropyl][2-(4-methoxyphenyl)ethyl]sulfamoyl]benzoic acid (32% inhibition at 0.010 mM); Homo sapiens [Turtle 2012]
- 2-mercaptoethanol; Gallus gallus [Hojima 1985]
- 3-(5-[(1R)-4-cyclohexyl-1-[2-(hydroxyamino)-2-oxoethyl]butyl]-1,2,4-oxadiazol-3-yl)benzoic acid; Homo sapiens [Fish 2007]
- 4-(5-[(1R)-4-cyclohexyl-1-[2-(hydroxyamino)-2-oxoethyl]butyl]-1,2,4-oxadiazol-3-yl)benzoic acid; Homo sapiens [Fish 2007]
- 4-[[3-(hydroxyamino)-3-oxopropyl](2-phenylethyl)sulfamoyl]benzoic acid; Homo sapiens [Turtle 2012]
- 4-[[3-(hydroxyamino)-3-oxopropyl][2-(4-methoxyphenyl)ethyl]sulfamoyl]-N-phenylbenzamide; Homo sapiens [Turtle 2012]
- 4-[benzyl[(4-methoxyphenyl)sulfonyl]amino]-N-hydroxybutanamide; Homo sapiens [Turtle 2012]
- 5-(5-[(1R)-4-cyclohexyl-1-[2-(hydroxyamino)-2-oxoethyl]butyl]-1,2,4-oxadiazol-3-yl)pyridine-2-carboxylic acid; Homo sapiens [Fish 2007]
- 5-(5-[(1R)-4-cyclohexyl-1-[2-(hydroxyamino)-2-oxoethyl]butyl]-1,2,4-oxadiazol-3-yl)pyridine-3-carboxylic acid; Homo sapiens [Fish 2007]
- 5-[(1R)-4-cyclohexyl-1-[2-(hydroxyamino)-2-oxoethyl]butyl]-N-(phenylsulfonyl)-1,2,4-oxadiazole-3-carboxamide; Homo sapiens [Fish 2007]
- 5-[(1R)-4-cyclohexyl-1-[2-(hydroxyamino)-2-oxoethyl]butyl]-N-[(3,4-dimethoxyphenyl)sulfonyl]-1,2,4-oxadiazole-3-carboxamide; Homo sapiens [Fish 2007]
- 5-[(1R)-4-cyclohexyl-1-[2-(hydroxyamino)-2-oxoethyl]butyl]-N-[(4-fluorophenyl)sulfonyl]-1,2,4-oxadiazole-3-carboxamide; Homo sapiens [Fish 2007]
- 5-[(1R)-4-cyclohexyl-1-[2-(hydroxyamino)-2-oxoethyl]butyl]-N-[(4-methoxyphenyl)sulfonyl]-1,2,4-oxadiazole-3-carboxamide; Homo sapiens [Fish 2007]
- 5-[(1R)-4-cyclohexyl-1-[2-(hydroxyamino)-2-oxoethyl]butyl]-N-[(4-methylphenyl)sulfonyl]-1,2,4-oxadiazole-3-carboxamide; Homo sapiens [Fish 2007]
- 5-[(3R)-6-cyclohexyl-1-(hydroxyamino)-1-oxohexan-3-yl]-1,2,4-oxadiazole-3-carboxamide (i.e. UK-383,367. Good selectivity over matrix metalloproteinases involved in wound healing, effective in a cell-based model of collagen deposition and in penetrating human skin in vitro); Homo sapiens [Bailey 2008]
- 5-[(3R)-6-cyclohexyl-1-(hydroxyamino)-1-oxohexan-3-yl]-N,N-dimethyl-1,2,4-oxadiazole-3-carboxamide (good selectivity over matrix metalloproteinases involved in wound healing); Homo sapiens [Bailey 2008]
- 5-[(3R)-6-cyclohexyl-1-(hydroxyamino)-1-oxohexan-3-yl]-N-isopropyl-1,2,4-oxadiazole-3-carboxamide; Homo sapiens [Bailey 2008]
- 6-aminohexanoic acid; Mus musculus [Kessler 1971]
- [[2-(hydroxyamino)-2-oxoethyl][(4-methoxyphenyl)sulfonyl]amino]acetic acid; Homo sapiens [Turtle 2012]
- Ac-Met-Val-Gly-Asp-Asp-Pro-Tyr-Asn-NH2 (weak inhibitor); Homo sapiens [Kessler 2004]
- acidic dipeptide hydroxamate derivates (mimic the location of aspartic acid residues in the P1' and P2' positions of the PCP cleavage site in procollagen); Homo sapiens [Kessler 2004]
- alpha2-Macroglobulin; Homo sapiens [Kessler 2004]
- Amines; Mus musculus [Kessler 1986]
- Arg (inhibits at 5-10 mM); Homo sapiens [Kessler 2004]
- Asp-Pro-Ile-Val-Cys-Pro-Pro-Leu-Asn-Cys-Ser-Gln-Pro-Val-His-Leu-Pro-Asp-Gln (peptide derived from amino acids 727-745 of chordin); Homo sapiens [Lesiak 2008]
- Blood serum; Mus musculus [Kessler 1986]
- Bovine alpha2-macroglobulin; Gallus gallus [Hojima 1985]
- butyl [[2-(hydroxyamino)-2-oxoethyl][(4-methoxyphenyl)sulfonyl]amino]acetate; Homo sapiens [Turtle 2012]
- Cd2+; Gallus gallus [Hojima 1994]
- Cd2+ (CdCl2); Gallus gallus [Hojima 1985]
- CdCl2; Homo sapiens [Kessler 2004]
- Chicken alpha2-macroglobulin; Gallus gallus [Hojima 1985]
- chymostatin; Gallus gallus [Hojima 1985]
- CoCl2; Gallus gallus [Hojima 1985]
- concanavalin A; Gallus gallus, Homo sapiens [Hojima 1985, Kessler 2004]
- CuCl2; Gallus gallus [Hojima 1985, Hojima 1994]
- CuCl2 (inhibits at 0.01-0.1 mM); Homo sapiens [Kessler 2004]
- cyclopropyl [(5-[(1R)-4-cyclohexyl-1-[2-(hydroxyamino)-2-oxoethyl]butyl]-1,2,4-oxadiazol-3-yl)methyl]amidosulfite; Homo sapiens [Fish 2007]
- Cys-Asp-Pro-Ile-Val-Cys (inhibits procollagen C-endopeptidase activity in vitro); Homo sapiens [Lesiak 2009]
- Cys-Asp-Pro-Ile-Val-Cys (minimal inhibitory peptide, derived from amino acids 726-731 of chordin. Peptide is not cleaved but instead undergoes cyclization by disulfide formation); Homo sapiens [Lesiak 2008]
- decanoyl-Arg-Val-Lys-Arg-chloromethylketone; Gallus gallus, Mus musculus, Rattus norvegicus [Canty-Laird 2012]
- di-/tripeptidic hydroxamic acid derivates; Homo sapiens [Kessler 2004]
- diisopropylphosphofluoridate (weak); Gallus gallus, Mus musculus [Hojima 1985, Kessler 1971]
- DTT; Mus musculus, Gallus gallus, Homo sapiens [Kessler 1971, Njieha 1982, Kessler 1986, Kessler 2004]
- EDTA; Gallus gallus, Mus musculus, Homo sapiens [Hojima 1985, Kessler 1971, Leung 1979, Njieha 1982, Kessler 2004]
- EDTA (a common inhibitor of several astacin metalloproteases); Drosophila melanogaster, Mus musculus, Xenopus laevis [Chaudhuri 2018]
- EGTA; Gallus gallus, Mus musculus, Homo sapiens [Hojima 1985, Kessler 1971, Kessler 2004]
- ethyl 3-(5-[(1R)-4-cyclohexyl-1-[2-(hydroxyamino)-2-oxoethyl]butyl]-1,2,4-oxadiazol-3-yl)benzoate; Homo sapiens [Fish 2007]
- ethyl 4-(5-[(1R)-4-cyclohexyl-1-[2-(hydroxyamino)-2-oxoethyl]butyl]-1,2,4-oxadiazol-3-yl)benzoate; Homo sapiens [Fish 2007]
- ethyl [(5-[(1R)-4-cyclohexyl-1-[2-(hydroxyamino)-2-oxoethyl]butyl]-1,2,4-oxadiazol-3-yl)methyl]amidosulfite; Homo sapiens [Fish 2007]
- Fetal bovine serum (weak); Gallus gallus [Hojima 1985]
- Fetal calf serum; Gallus gallus [Njieha 1982]
- Gln-Lys-Arg-Thr-Val-Ile-Cys-Asp-Pro-Ile-Val-Cys-Pro-Pro-Leu-Asn (inhibits procollagen C-endopeptidase activity in vitro); Homo sapiens [Lesiak 2009]
- Gln-Lys-Arg-Thr-Val-Ile-Cys-Asp-Pro-Ile-Val-Cys-Pro-Pro-Leu-Asn (peptide derived from amino acids 720-735 of chordin. Peptide is not cleaved but instead undergoes cyclization by disulfide formation); Homo sapiens [Lesiak 2008]
- glycine (weak); Gallus gallus [Hojima 1985]
- L-alanine (weak); Gallus gallus [Hojima 1985]
- L-arginine; Mus musculus [Kessler 1971]
- L-arginine (weak); Gallus gallus [Hojima 1985]
- L-lysine; Gallus gallus, Mus musculus [Hojima 1985, Kessler 1971]
- leupeptin; Gallus gallus [Davidson 1979]
- leupeptin (not); Mus musculus [Kessler 1986]
- Lys (inhibits at 5-10 mM); Homo sapiens [Kessler 2004]
- metal chelators; Gallus gallus, Mus musculus [Hojima 1985, Njieha 1982, Kessler 1986]
- methyl 4-(5-[(1R)-4-cyclohexyl-1-[2-(hydroxyamino)-2-oxoethyl]butyl]-1,2,4-oxadiazol-3-yl)piperidine-1-sulfinate; Homo sapiens [Fish 2007]
- methyl [(5-[(1R)-4-cyclohexyl-1-[2-(hydroxyamino)-2-oxoethyl]butyl]-1,2,4-oxadiazol-3-yl)methyl]amidosulfite; Homo sapiens [Fish 2007]
- methyl [(5-[(1R)-4-cyclohexyl-1-[2-(hydroxyamino)-2-oxoethyl]butyl]-1,2,4-oxadiazol-3-yl)methyl]methylamidosulfite; Homo sapiens [Fish 2007]

References:
[Hojima 1985] Hojima, Y.; van der Rest, M.; Prockop, P.J. Type I procollagen carboxyl-terminal proteinase from chick embryo tendons. Purification and characterization (1985), J. Biol. Chem., 260, 15996-16003.
[Kessler 1989] Kessler, E.; Adar, R. Type I procollagen C-proteinase from mouse fibroblasts. Purification and demonstration of a 55-kDa enhancer glycoprotein (1989), Eur. J. Biochem., 186, 115-121.
[Kadler 1995] Kadler, K.E.; Watson, R.B. Procollagen C-peptidase: procollagen C-proteinase (1995), Methods Enzymol., 248, 771-781.
[Kessler 1971] Kessler, E.; Takahara, K.; Biniaminov, L.; Brusel, M.; Greenspan, D.S. Bone morphogenic protein-1: the type I procollagen C-proteinase (1971), Science, 271, 360-362.
[Leung 1979] Leung, M.K.K.; Fessler, L.I.; Greenberg, D.B.; Fessler, J.H. Separate amino and carboxyl procollagen peptidases in chick embryo tendon (1979), J. Biol. Chem., 254, 224-232.
[Morris 1979] Morris, N.P.; Fessler, L.I.; Fessler, J.H. Procollagen propeptide release by procollagen peptidases and bacterial collagenase (1979), J. Biol. Chem., 254, 11024-11032.
[Davidson 1979] Davidson, J.M.; Mc Eneany, L.S.G.; Bornstein, P. Procollagen processing. Limited proteolysis of COOH-terminal extension peptides by a cathepsin-like protease secreted by tendon fibroblasts (1979), Eur. J. Biochem., 100, 551-558.
[Njieha 1982] Njieha, F.K.; Morikawa, T.; Tuderman, L.; Prockop, D.J. Partial purification of a procollagen C-proteinase. Inhibition by synthetic peptides and sequential cleavage of type I procollagen (1982), Biochemistry, 21, 757-764.
[Hojima 1994] Hojima, Y.; Behta, B.; Romanic, A.M.; Prockop, D.J. Cadmium ions inhibit procollagen C-proteinase and cupric ions inhibit procollagen N-proteinase (1994), Matrix Biol., 14, 113-120.
[Kessler 1986] Kessler, E.; Adar, R.; Goldberg, B.; Niece, R. Partial purification and characterization of a procollagen C-proteinase from the culture medium of mouse fibroblasts (1986), Coll. Relat. Res., 6, 249-266.
[Adar 1986] Adar, R.; Kessler, E.; Goldberg, B. Evidence for a protein that enhances the activity of type I procollagen C-proteinase (1986), Coll. Relat. Res., 6, 267-277.
[Garrigue-Antar 2001] Garrigue-Antar, L.; Barker, C.; Kadler, K.E. Identification of amino acid residues in bone morphogenetic protein-1 important for procollagen C-proteinase activity (2001), J. Biol. Chem., 276, 26237-26242.
[Hartigan 2003] Hartigan, N.; Garrigue-Antar, L.; Kadler, K.E. Bone morphogenetic protein-1 (BMP-1). Identification of the minimal domain structure for procollagen C-proteinase activity (2003), J. Biol. Chem., 278, 18045-18049.
[Hintze 2006] Hintze, V.; Hoewel, M.; Wermter, C.; Grosse Berkhoff, E.; Becker-Pauly, C.; Beermann, B.; Yiallouros, I.; Stoecker, W. The interaction of recombinant subdomains of the procollagen C-proteinase with procollagen I provides a quantitative explanation for functional differences between the two splice variants, mammalian tolloid and bone morphogenetic protein 1 (2006), Biochemistry, 45, 6741-6748.
[Kessler 2004] Kessler, E. Procollagen C-endopeptidase (2004), Handbook of Proteolytic Enzymes(Barrett,A. J. ,Rawlings,N. D. ,Woessner,J. F. ,Eds. )Academic Press, 1, 609-617.
[Moali 2005] Moali, C.; Font, B.; Ruggiero, F.; Eichenberger, D.; Rousselle, P.; Francois, V.; Oldberg, A.; Bruckner-Tuderman, L.; Hulmes, D.J. Substrate-specific modulation of a multisubstrate proteinase. C-terminal processing of fibrillar procollagens is the only BMP-1-dependent activity to be enhanced by PCPE-1 (2005), J. Biol. Chem., 280, 24188-24194.
[Wermter 2007] Wermter, C.; Hoewel, M.; Hintze, V.; Bombosch, B.; Aufenvenne, K.; Yiallouros, I.; Stoecker, W. The protease domain of procollagen C-proteinase (BMP1) lacks substrate selectivity, which is conferred by non-proteolytic domains (2007), Biol. Chem., 388, 513-521.
[Ge 2006] Ge, G.; Zhang, Y.; Steiglitz, B.M.; Greenspan, D.S. Mammalian tolloid-like 1 binds procollagen C-proteinase enhancer protein 1 and differs from bone morphogenetic protein 1 in the functional roles of homologous protein domains (2006), J. Biol. Chem., 281, 10786-10798.
[Fish 2007] Fish, P.V.; Allan, G.A.; Bailey, S.; Blagg, J.; Butt, R.; Collis, M.G.; Greiling, D.; James, K.; Kendall, J.; McElroy, A.; McCleverty, D.; Reed, C.; Webster, R.; Whitlock, G.A. Potent and selective nonpeptidic inhibitors of procollagen C-proteinase (2007), J. Med. Chem., 50, 3442-3456.
[Reid 2006] Reid, R.R.; Mogford, J.E.; Butt, R.; deGiorgio-Miller, A.; Mustoe, T.A. Inhibition of procollagen C-proteinase reduces scar hypertrophy in a rabbit model of cutaneous scarring (2006), Wound Repair Regen., 14, 138-141.
[Lesiak 2008] Lesiak, M.; Augusciak-Duma, A.; Szydlo, A.; Pruszczynska, K.; Sieron, A.L. Specific inhibition of procollagen C-endopeptidase activity by synthetic peptide with conservative sequence found in chordin (2008), Acta Biochim. Pol., 55, 297-305.
[Bailey 2008] Bailey, S.; Fish, P.V.; Billotte, S.; Bordner, J.; Greiling, D.; James, K.; McElroy, A.; Mills, J.E.; Reed, C.; Webster, R. Succinyl hydroxamates as potent and selective non-peptidic inhibitors of procollagen C-proteinase: design, synthesis, and evaluation as topically applied, dermal anti-scarring agents (2008), Bioorg. Med. Chem. Lett., 18, 6562-6567.
[Kobayashi 2009] Kobayashi, K.; Luo, M.; Zhang, Y.; Wilkes, D.C.; Ge, G.; Grieskamp, T.; Yamada, C.; Liu, T.C.; Huang, G.; Basson, C.T.; Kispert, A.; Greenspan, D.S.; Sato, T.N. Secreted Frizzled-related protein 2 is a procollagen C proteinase enhancer with a role in fibrosis associated with myocardial infarction (2009), Nat. Cell Biol., 11, 46-55.
[Mesilaty-Gross 2009] Mesilaty-Gross, S.; Anikster, Y.; Vilensky, B.; Wolf, I.; Phillip, M.; Gat-Yablonski, G. Different patterns of human serum procollagen C-proteinase enhancer1 (PCPE1) (2009), Clin. Chim. Acta, 403, 76-80.
[Kronenberg 2009] Kronenberg, D.; Vadon-Le Goff, S.; Bourhis, J.M.; Font, B.; Eichenberger, D.; Hulmes, D.J.; Moali, C. Strong cooperativity and loose geometry between CUB domains are the basis for procollagen C-proteinase enhancer activity (2009), J. Biol. Chem., 284, 33437-33446.
[Bekhouche 2010] Bekhouche, M.; Kronenberg, D.; Vadon-Le Goff, S.; Bijakowski, C.; Lim, N.H.; Font, B.; Kessler, E.; Colige, A.; Nagase, H.; Murphy, G.; Hulmes, D.J.; Moali, C. Role of the netrin-like domain of procollagen C-proteinase enhancer-1 in the control of metalloproteinase activity (2010), J. Biol. Chem., 285, 15950-15959.
[Zhu 2009] Zhu, J.; Gardner, J.; Pullinger, C.R.; Kane, J.P.; Thompson, J.F.; Francone, O.L. Regulation of apoAI processing by procollagen C-proteinase enhancer-2 and bone morphogenetic protein-1 (2009), J. Lipid Res., 50, 1330-1339.
[Lesiak 2009] Lesiak, M.; Augusciak-Duma, A.; Szydlo, A.; Sieron, A.L. Blocking angiogenesis with peptides that inhibit the activity of procollagen C-endopeptidase (2009), Pharmacol. Rep., 61, 468-476.
[Canty-Laird 2012] Canty-Laird, E.G.; Lu, Y.; Kadler, K.E. Stepwise proteolytic activation of type I procollagen to collagen within the secretory pathway of tendon fibroblasts in situ (2012), Biochem. J., 441, 707-717.
[Canty-Laird 2010] Canty-Laird, E.; Carre, G.A.; Mandon-Pepin, B.; Kadler, K.E.; Fabre, S. First evidence of bone morphogenetic protein 1 expression and activity in sheep ovarian follicles (2010), Biol. Reprod., 83, 138-146.
[Vadon-Le Goff 2011] Vadon-Le Goff, S.; Kronenberg, D.; Bourhis, J.M.; Bijakowski, C.; Raynal, N.; Ruggiero, F.; Farndale, R.W.; Stoecker, W.; Hulmes, D.J.; Moali, C. Procollagen C-proteinase enhancer stimulates procollagen processing by binding to the C-propeptide region only (2011), J. Biol. Chem., 286, 38932-38938.
[Turtle 2012] Turtle, E.; Chow, N.; Yang, C.; Sosa, S.; Bauer, U.; Brenner, M.; Solow-Cordero, D.; Ho, W.B. Design and synthesis of procollagen C-proteinase inhibitors (2012), Bioorg. Med. Chem. Lett., 22, 7397-7401.
[Chaudhuri 2018] Chaudhuri, A.; Chakraborty, S. Structure-activity relationship of astacin metalloproteases A comparative study using EDTA (2018), Curr. Enzyme Inhib., 14, 131-140 .
[Moschcovich 2016] Moschcovich, L.; Kessler, E. Data comparing the kinetics of procollagen type I processing by bone morphogenetic protein 1 (BMP-1) with and without procollagen C-proteinase enhancer 1 (PCPE-1) (2016), Data Brief, 9, 883-887 .
[Pollard 2015] Pollard, R.D.; Blesso, C.N.; Zabalawi, M.; Fulp, B.; Gerelus, M.; Zhu, X.; Lyons, E.W.; Nuradin, N.; Francone, O.L.; Li, X.A.; Sahoo, D.; Thomas, M.J.; Sorci-Thomas, M.G. Procollagen C-endopeptidase enhancer protein 2 (PCPE2) reduces atherosclerosis in mice by enhancing scavenger receptor class B1 (SR-BI)-mediated high-density lipoprotein (HDL)-cholesteryl ester uptake (2015), J. Biol. Chem., 290, 15496-15511 .